PAK6 (p21 (RAC1) activated kinase 6)
Homo sapiens, PhosphoSitePlus regulatory sites

Protein type: EC 2.7.11.1; KINASE; Kinase, protein; Nuclear receptor co-regulator; Protein kinase, STE; Protein kinase, Ser/Thr (non-receptor)
UniProt: Q9NQU5

Modified sites with a known effect (10):
- T99 phosphorylation: LSVISSNtLRGRSPT | function: molecular association, regulation; intracellular localization | protein binding: 14-3-3 sigma (induced) | PMID 35969127
- S113 phosphorylation: TSRRRAQsLGLLGDE | function: molecular association, regulation; intracellular localization | protein binding: 14-3-3 sigma (induced) | PMID 35969127
- S165 phosphorylation: MPWPEPQsPRVLPNG | function: enzymatic activity, induced | PMID 15550393
- S308 phosphorylation: SLVAKAQsLPSDQPV | function: molecular association, regulation; enzymatic activity, induced | process: carcinogenesis, induced; cell motility, induced | protein binding: AR (induced) | note: promotion of cell motility and invasion | PMID 24130878
- T326 phosphorylation: SPLTTSDtSSPQKSL | function: molecular association, regulation; enzymatic activity, induced | process: carcinogenesis, induced; cell motility, induced | protein binding: AR (induced) | note: promotion of cell motility and invasion | PMID 24130878
- S346 phosphorylation: TGQLPGRsSPAGSPR | function: molecular association, regulation; enzymatic activity, induced | process: carcinogenesis, induced; cell motility, induced | protein binding: AR (induced) | note: promotion of cell motility and invasion | PMID 24130878
- T354 phosphorylation: SPAGSPRtWHAQIST | function: molecular association, regulation; enzymatic activity, induced | process: carcinogenesis, induced; cell motility, induced | protein binding: AR (induced) | note: promotion of cell motility and invasion | PMID 24130878
- S360 phosphorylation: RTWHAQIsTSNLYLP | function: molecular association, regulation; enzymatic activity, induced | process: carcinogenesis, induced; cell motility, induced | protein binding: AR (induced) | note: promotion of cell motility and invasion | PMID 24130878
- S560 phosphorylation: KDVPKRKsLVGTPYW | domain Pkinase | function: enzymatic activity, induced | PMID 15550393
- Y566 phosphorylation: KSLVGTPyWMAPEVI | domain Pkinase | function: enzymatic activity, induced | PMID 15550393
